EC 1.14.13.2: 4-hydroxybenzoate 3-monooxygenase (BRENDA) (part 4 of 4)

Protein in Pseudomonas sp. CBS3: CBS3 [Seibold 1996]
Substrates and products in Pseudomonas sp. CBS3: 2,4-dihydroxybenzoate + NADPH + O2 -> 2,3,4-trihydroxybenzoate + 2,4,5-trihydroxybenzoate + NADP+ + H2O (8% of the activity with 4-hydroxybenzoate) [Seibold 1996]; 2-chloro-4-hydroxybenzoate + NADH + O2 -> ? (40% of the activity with 4-hydroxybenzoate) [Seibold 1996]; 2-fluoro-4-hydroxybenzoate + NADH + O2 -> ? (50% of the activity with 4-hydroxybenzoate) [Seibold 1996]; 4-hydroxybenzoate + NADH + O2 -> protocatechuate + NAD+ + H2O [Seibold 1996]; 4-hydroxybenzoate + NADPH + O2 -> protocatechuate + NADP+ + H2O [Seibold 1996]

Protein in Comamonas testosteroni GZ39: mobA (Q6SSJ6) [Chang 2008]
Substrates and products in Comamonas testosteroni GZ39: 2,3-dihydroxybenzoate + NADPH + O2 -> ? + NADP+ + H2O [Chang 2008]; 2,5-dihydroxybenzoate + NADPH + O2 -> ? + NADP+ + H2O [Chang 2008]; 3,4-dihydroxybenzoate + NADPH + O2 -> ? + NADP+ + H2O [Chang 2008]; 3,5-dihydroxybenzoate + NADPH + O2 -> ? + NADP+ + H2O [Chang 2008]; is not capable of hydroxylating benzoate, o-hydroxybenzoate (salicylate), 2,4-dihydroxybenzoate, 2,6-dihydroxybenzoate, 2-chlorophenol, 3-aminophenol, 4-methoxybenzoate, 3-toluate, o-cresol, m-cresol, or p-cresol [Chang 2008]

Protein in Alcaligenes sp.: studied in [Deveryshetty 2007]
Natural substrates and products in Alcaligenes sp.: 4-hydroxybenzoate + NADPH + O2 -> protocatechuate + NADP+ + H2O (enzyme is induced by 4-hydroxybenzoate) [Deveryshetty 2007]
Substrates and products in Alcaligenes sp.: 4-hydroxybenzoate + NADPH + O2 -> protocatechuate + NADP+ + H2O [Deveryshetty 2007]
Cofactors in Alcaligenes sp.: NADPH [Deveryshetty 2007]
Names used in Alcaligenes sp.: 4-hydroxybenzoate 3-hydroxylase [Deveryshetty 2007]

Protein in Chromohalobacter sp.: studied in [Kim 2008]
Natural substrates and products in Chromohalobacter sp.: p-hydroxybenzoate induces the expression of p-hydroxybenzoate hydroxylase [Kim 2008]
Cloning in Chromohalobacter sp.: When expressed in Escherichia coli, p-hydroxybenzoate hydroxylase transforms p-hydroxybenzoate into protocatechuate [Kim 2008]
Names used in Chromohalobacter sp.: p-hydroxybenzoate hydroxylase [Kim 2008]; PobA [Kim 2008]

Protein in Paraburkholderia xenovorans: studied in [Romero-Silva 2013]
Function in Paraburkholderia xenovorans: physiological function (the pobA gene encoding the 4-hydroxybenzoate 3-monooxygenase is expressed during growth on hydroxybenzoic acids and glucose) [Romero-Silva 2013]
Names used in Paraburkholderia xenovorans: 4-HBA 3-monooxygenase [Romero-Silva 2013]; BxeA2040 [Romero-Silva 2013]; PobA [Romero-Silva 2013]

Protein in Pseudomonas aeruginosa 1C / Pseudomonas aeruginosa ATCC 15692 / Pseudomonas aeruginosa CIP 104116 / Pseudomonas aeruginosa DSM 22644 / Pseudomonas aeruginosa JCM 14847 / Pseudomonas aeruginosa LMG 12228 / Pseudomonas aeruginosa PRS 101: pobA (P20586) [Maxel 2020, Moriwaki 2019]
Natural substrates and products in Pseudomonas aeruginosa 1C / Pseudomonas aeruginosa ATCC 15692 / Pseudomonas aeruginosa CIP 104116 / Pseudomonas aeruginosa DSM 22644 / Pseudomonas aeruginosa JCM 14847 / Pseudomonas aeruginosa LMG 12228 / Pseudomonas aeruginosa PRS 101: 4-hydroxybenzoate + NADPH + H+ + O2 -> 3,4-dihydroxybenzoate + NADP+ + H2O [Maxel 2020, Moriwaki 2019]
Substrates and products in Pseudomonas aeruginosa 1C / Pseudomonas aeruginosa ATCC 15692 / Pseudomonas aeruginosa CIP 104116 / Pseudomonas aeruginosa DSM 22644 / Pseudomonas aeruginosa JCM 14847 / Pseudomonas aeruginosa LMG 12228 / Pseudomonas aeruginosa PRS 101: 3,4-dihydroxybenzoate + NADPH + H+ + O2 -> gallic acid + NADP+ + H2O (activity of enzyme mutants DA015 and DA016, no activity with the wild-type enzyme) [Maxel 2020]; 3,4-dihydroxybenzoate + NADPH + H+ + O2 -> gallic acid + NADP+ + H2O (good substrate of enzyme mutants Y385F and L199V/Y385F, poor activity with the wild-type enzyme PobA) [Moriwaki 2019]; 3,4-dihydroxybenzoate is no substrate for hydroxylation by the enzyme. But PHBH can bind to other benzoate derivatives in addition to 4-hydroxybenzoate [Moriwaki 2019]

Protein in Pseudomonas mendocina: KR1 [Whited 1991]
Natural substrates and products in Pseudomonas mendocina: 4-hydroxybenzoate + NADPH + O2 -> ? (enzyme of the toluene-4-monooxygenase catabolic pathway) [Whited 1991]
Substrates and products in Pseudomonas mendocina: 4-hydroxybenzoate + NADPH + O2 -> protocatechuate + NADP+ + H2O [Whited 1991]
Cofactors in Pseudomonas mendocina: NADPH [Whited 1991]

Protein in Moraxella sp. GU2: studied in [Sterjiades 1993]
Natural substrates and products in Moraxella sp. GU2: 4-hydroxybenzoate + NADPH + O2 -> ? (degradation of 4-hydroxybenzoate) [Sterjiades 1993]
Substrates and products in Moraxella sp. GU2: 4-hydroxybenzoate + NADH + O2 -> protocatechuate + NAD+ + H2O [Sterjiades 1993]; 4-hydroxybenzoate + NADPH + O2 -> protocatechuate + NADP+ + H2O [Sterjiades 1993]

Protein in Haloferax volcanii: studied in [Dalvi 2016]
Natural substrates and products in Haloferax volcanii: 4-hydroxybenzoate + NADPH + H+ + O2 -> protocatechuate + NADP+ + H2O [Dalvi 2016]
Cofactors in Haloferax volcanii: NADPH [Dalvi 2016]
Names used in Haloferax volcanii: 4-HBMO [Dalvi 2016]

Protein in Pseudomonas mendocina KR1: KR1 [Whited 1991]
Natural substrates and products in Pseudomonas mendocina KR1: 4-hydroxybenzoate + NADPH + O2 -> ? (enzyme of the toluene-4-monooxygenase catabolic pathway) [Whited 1991]
Substrates and products in Pseudomonas mendocina KR1: 4-hydroxybenzoate + NADPH + O2 -> protocatechuate + NADP+ + H2O [Whited 1991]

Protein in Rhodococcus rhodnii 135: 135 [Jadan 2001]
Substrates and products in Rhodococcus rhodnii 135: 4-hydroxybenzoate + NADH + O2 -> protocatechuate + NAD+ + H2O [Jadan 2001]; 4-hydroxybenzoate + NADPH + O2 -> protocatechuate + NADP+ + H2O [Jadan 2001]

Protein in Rhodococcus rhodochrous 172: 172 [Jadan 2001]
Substrates and products in Rhodococcus rhodochrous 172: 4-hydroxybenzoate + NADH + O2 -> protocatechuate + NAD+ + H2O [Jadan 2001]; 4-hydroxybenzoate + NADPH + O2 -> protocatechuate + NADP+ + H2O [Jadan 2001]

Protein in Rhodococcus sp. 400: 400 [Jadan 2001]
Substrates and products in Rhodococcus sp. 400: 4-hydroxybenzoate + NADH + O2 -> protocatechuate + NAD+ + H2O [Jadan 2001]; 4-hydroxybenzoate + NADPH + O2 -> protocatechuate + NADP+ + H2O [Jadan 2001]

Protein in Acinetobacter sp.: studied in [Chen 1997]
Natural substrates and products in Acinetobacter sp.: 4-hydroxybenzoate + NADPH + O2 -> ? (high degree of homology observed between the enzyme from Comamonas and of Pseudomonas and Acinetobacter indicates the common evolutionary origin of the enzyme in the divergent pathways of 4-hydroxybenzoate among these soil bacteria of different genera) [Chen 1997]
Substrates and products in Acinetobacter sp.: 4-hydroxybenzoate + NADPH + O2 -> protocatechuate + NADP+ + H2O [Chen 1997]

Protein in Comamonas testosteroni Kh 122-3S: Kh 122-3S [Chen 1997]
Natural substrates and products in Comamonas testosteroni Kh 122-3S: 4-hydroxybenzoate + NADPH + O2 -> ? (high degree of homology observed between the enzyme from Comamonas and of Pseudomonas and Acinetobacter indicates the common evolutionary origin of the enzyme in the divergent pathways of 4-hydroxybenzoate among these soil bacteria of different genera) [Chen 1997]
Substrates and products in Comamonas testosteroni Kh 122-3S: 4-hydroxybenzoate + NADPH + O2 -> protocatechuate + NADP+ + H2O [Chen 1997]

Protein in Acinetobacter baylyi: studied in [Zimmermann 2009]
Activators (+) in Acinetobacter baylyi: transcript levels of pobA, encoding p-hydroxybenzoate hydroxylase, are slightly increased in the absence of catabolite repression control protein Crc [Zimmermann 2009]
Names used in Acinetobacter baylyi: p-hydroxybenzoate hydroxylase [Zimmermann 2009]

Protein in Diaporthe liquidambaris: studied in [Chen 2011]
Natural substrates and products in Diaporthe liquidambaris: 4-hydroxybenzoate + NADPH + H+ + O2 -> protocatechuate + NADP+ + H2O (4-hydroxybenzoate degradation proceeds via hdroxylation to 3,4-dihydroxybenzoic acid and then conversion to catechol, which is cleaved to cis,cis-muconic acid through ortho-catechol cleavage; product: 4-hydroxybenzoate degradation proceeds via hdroxylation to 3,4-dihydroxybenzoic acid and then conversion to catechol, which is cleaved to cis,cis-muconic acid through ortho-catechol cleavage) [Chen 2011]
Application in Diaporthe liquidambaris: degradation (in soil conditions, Phomopsis liquidambari effectively decomposes 99% of the available 4-hydroxybenzoic acid within 48 h. 4-Hydroxybenzoic acid hydroxylase activity is present in a high level early at 20 h, followed by 3,4-dihydroxybenzoic acid decarboxylase which reaches its highest relative activity at 24 h, and finally catechol 1,2-dioxygenase exhibits peak activity at 32 h) [Chen 2011]

Protein in Cupriavidus necator: studied in [Donoso 2011]
Expression in Cupriavidus necator: down-regulated (4-hydroxybenzoate 3-hydroxylase-encoding pobA transcripts are nearly absent in presence of benzoate and benzoate drastically decreases the transcription of this gene. Repression is mediated by pobR, the transcriptional activator of pobA gene) [Donoso 2011]
Names used in Cupriavidus necator: PobA [Donoso 2011]

Protein in Xanthomonas campestris ATCC 33913: Xanthomonas campestris pv. campestris [Wang 2015]
Natural substrates and products in Xanthomonas campestris ATCC 33913: 4-hydroxybenzoate + NADPH + H+ + O2 -> protocatechuate + NADP+ + H2O [Wang 2015]
Substrates and products in Xanthomonas campestris ATCC 33913: no activity with 2-hydroxybenzoate and 3-hydroxybenzoate [Wang 2015]

Protein in Pseudomonas putida KT-2440: pobA (Q88H28) [Lazar 2019b]
Natural substrates and products in Pseudomonas putida KT-2440: 4-hydroxybenzoate + NADPH + H+ + O2 -> 3,4-dihydroxybenzoate + NADP+ + H2O [Lazar 2019b]
Substrates and products in Pseudomonas putida KT-2440: comparisons of substrate binding structure analysis mechanism [Lazar 2019b]

Protein in Aspergillus niger N402: studied in [Westphal 2021]
Natural substrates and products in Aspergillus niger N402: 4-hydroxybenzoate + NADPH + H+ + O2 -> 3,4-dihydroxybenzoate + NADP+ + H2O [Westphal 2021]
Substrates and products in Aspergillus niger N402: substrate binding analysis and structure, each subunit of the dimeric enzyme contains a split substrate-binding domain, overview [Westphal 2021]

Protein in Pseudomonas fluorescens Migula 1895: pobA (P00438) [Sun 2021]
Natural substrates and products in Pseudomonas fluorescens Migula 1895: 4-hydroxybenzoate + NADPH + H+ + O2 => 3,4-dihydroxybenzoate + NADP+ + H2O [Sun 2021]
Substrates and products in Pseudomonas fluorescens Migula 1895: development of a colorimetric coupled assay: the glucose-6-phosphate dehydrogenase (G6PD) catalyzes the specific dehydrogenation of glucose-6-phosphate (G-6-P) by consuming the oxidized form of beta-nicotinamide adenine dinucleotide phosphate (NADP+) to generate NADPH. And the formed NADPH initiates the irreversible hydroxylation of p-hydroxybenzoate by p-hydroxybenzoate hydroxylase (PHBH) to generate 3,4-dihydroxybenzoate (DHB), which results in the subsequent in situ generation of a photoresponsive nanozyme of DHB coordinated SrTiO3 (SrTiO3/DHB) nanosheets. The photoresponsive nanozyme has intriguing interfacial charge transfer (ICT) characteristics and thus realizes the efficiently catalytic oxidation of 3,3',5,5'-tetramethylbenzidine (TMB) under light irradiation for signal readout. Optimization and evaluation of the ultrasensitive colorimetric bioassay for versatile targets, overview [Sun 2021]

Protein in Pseudomonas putida A 3.12: A 3.12 [Husain 1978]
Substrates and products in Pseudomonas putida A 3.12: 4-hydroxybenzoate + NADPH + O2 -> protocatechuate + NADP+ + H2O [Husain 1978]

Protein in Pseudomonas putida M-6: M-6 [Husain 1978]
Substrates and products in Pseudomonas putida M-6: 4-hydroxybenzoate + NADPH + O2 -> protocatechuate + NADP+ + H2O [Husain 1978]

Protein in Rhodococcus erythropolis: studied in [Suemori 1994]
Substrates and products in Rhodococcus erythropolis: 4-hydroxybenzoate + NADPH + O2 -> protocatechuate + NADP+ + H2O [Suemori 1994]

Protein in Pseudomonas putida WCS358: pobA (Q9R9T1) [Bertani 2001]
Substrates and products in Pseudomonas putida WCS358: 4-hydroxybenzoate + NADPH + O2 -> protocatechuate + NADP+ + H2O [Bertani 2001]

Protein in Diaporthe liquidambaris B3: studied in [Chen 2011]
Natural substrates and products in Diaporthe liquidambaris B3: 4-hydroxybenzoate + NADPH + H+ + O2 -> protocatechuate + NADP+ + H2O (4-hydroxybenzoate degradation proceeds via hdroxylation to 3,4-dihydroxybenzoic acid and then conversion to catechol, which is cleaved to cis,cis-muconic acid through ortho-catechol cleavage; product: 4-hydroxybenzoate degradation proceeds via hdroxylation to 3,4-dihydroxybenzoic acid and then conversion to catechol, which is cleaved to cis,cis-muconic acid through ortho-catechol cleavage) [Chen 2011]

Protein in Haloferax volcanii DS2: studied in [Dalvi 2016]
Natural substrates and products in Haloferax volcanii DS2: 4-hydroxybenzoate + NADPH + H+ + O2 -> protocatechuate + NADP+ + H2O [Dalvi 2016]

Protein in Acinetobacter baylyi ADPU54: studied in [Zimmermann 2009]

Protein in Cupriavidus necator JMP 134-1: studied in [Donoso 2011]

Protein in Pseudomonas putida DSM 6125: pobA (Q88H28) [Lazar 2019a]

References:
[Whited 1991] Whited, G.M.; Gibson, D.T. Separation and partial characterization of the enzymes of the toluene-4-monooxygenase catabolic pathway in Pseudomonas mendocina KR1 (1991), J. Bacteriol., 173, 3017-3020.
[Husain 1978] Husain, M.; Schopfer, L.M.; Massey, V. p-Hydroxybenzoate hydroxylase and melilotate hydroxylase (1978), Methods Enzymol., 53, 543-558.
[Jadan 2001] Jadan, A.P.; van Berkel, W.J.H.; Golovleva, L.A.; Golovlev, E.L. Purification and properties of p-hydroxybenzoate hydroxylases from Rhodococcus strains (2001), Biochemistry (Moscow), 66, 898-903.
[Sterjiades 1993] Sterjiades, R. Properties of NADH/NADPH-dependent p-hydroxybenzoate hydroxylase from Moraxella sp (1993), Biotechnol. Appl. Biochem., 17, 77-90.
[Seibold 1996] Seibold, B.; Matthes, M.; Eppink, M.H.M.; Lingens, F.; Van Berkel, W.J.H.; Mueller, R. 4-Hydroxybenzoate hydroxylase from Pseudomonas sp. CBS3. Purification, characterization, gene cloning, sequence analysis and assignment of structural features determining the coenzyme specificity (1996), Eur. J. Biochem., 239, 469-478.
[Chen 1997] Chen, R.; Scott, R.Jr.; Tsugita, A.; Hosokawa, K. Purification and characterization of p-hydroxybenzoate 3-hydroxylase from Comamonas testosteroni (1997), Res. Commun. Biochem. Cell Mol. Biol., 1, 51-60.
[Suemori 1994] Suemori, A.; Nakajima, K.; Kurane, R.; Nakamura, Y. Comparison of chemical inactivation of salicylate 5-hydroxylase, m-hydroxybenzoate 6-hydroxylase, and p-hydroxybenzoate 3-hydroxylase from Rhodococcus erythropolis (1994), Seimei Kogaku Kogyo Gijutsu Kenkyusho Kenkyu Hokoku, 2, 27-30.
[Bertani 2001] Bertani, I.; Kojic, M.; Venturi, V. Regulation of the p-hydroxybenzoic acid hydroxylase gene (pobA) in plant-growth-promoting Pseudomonas putida WCS358 (2001), Microbiology, 147, 1611-1620.
[Chang 2008] Chang, H.K.; Zylstra, G.J. Examination and expansion of the substrate range of m-hydroxybenzoate hydroxylase (2008), Biochem. Biophys. Res. Commun., 371, 149-153.
[Deveryshetty 2007] Deveryshetty, J.; Suvekbala, V.; Varadamshetty, G.; Phale, P.S. Metabolism of 2-, 3- and 4-hydroxybenzoates by soil isolates Alcaligenes sp. strain PPH and Pseudomonas sp. strain PPD (2007), FEMS Microbiol. Lett., 268, 59-66.
[Kim 2008] Kim, D.; Kim, S.W.; Choi, K.Y.; Lee, J.S.; Kim, E. Molecular cloning and functional characterization of the genes encoding benzoate and p-hydroxybenzoate degradation by the halophilic Chromohalobacter sp. strain HS-2 (2008), FEMS Microbiol. Lett., 280, 235-241.
[Zimmermann 2009] Zimmermann, T.; Sorg, T.; Siehler, S.Y.; Gerischer, U. Role of Acinetobacter baylyi Crc in catabolite repression of enzymes for aromatic compound catabolism (2009), J. Bacteriol., 191, 2834-2842.
[Chen 2011] Chen, Y.; Peng, Y.; Dai, C.; Ju, Q. Biodegradation of 4-hydroxybenzoic acid by Phomopsis liquidambari (2011), Appl. Soil Ecol., 51, 102-110.
[Donoso 2011] Donoso, R.A.; Perez-Pantoja, D.; Gonzalez, B. Strict and direct transcriptional repression of the pobA gene by benzoate avoids 4-hydroxybenzoate degradation in the pollutant degrader bacterium Cupriavidus necator JMP134 (2011), Environ. Microbiol., 13, 1590-1600.
[Romero-Silva 2013] Romero-Silva, M.J.; Mendez, V.; Agullo, L.; Seeger, M. Genomic and functional analyses of the gentisate and protocatechuate ring-cleavage pathways and related 3-hydroxybenzoate and 4-hydroxybenzoate peripheral pathways in Burkholderia xenovorans LB400 (2013), PLoS ONE, 8, e56038.
[Dalvi 2016] Dalvi, S.; Youssef, N.H.; Fathepure, B.Z. Microbial community structure analysis of a benzoate-degrading halophilic archaeal enrichment (2016), Extremophiles, 20, 311-321 .
[Wang 2015] Wang, J.-Y.; Zhou, L.; Chen, B.; Sun, S.; Zhang, W.; Li, M.; Tang, H.; Jiang, B.-L.; Tang, J.L.; He, Y.-W. A functional 4-hydroxybenzoate degradation pathway in the phytopathogen Xanthomonas campestris is required for full pathogenicity (2015), Sci. Rep., 5, 18456 .
[Maxel 2020] Maxel, S.; Aspacio, D.; King, E.; Zhang, L.; Acosta, A.P.; Li, H. A growth-based, high-throughput selection platform enables remodeling of 4-hydroxybenzoate hydroxylase active site (2020), ACS Catal., 10, 6969-6974 .
[Lazar 2019a] Lazar, J.T.; Shuvalova, L.; Rosas-Lemus, M.; Kiryukhina, O.; Satchell, K.J.F.; Minasov, G. Structural comparison of p-hydroxybenzoate hydroxylase (PobA) from Pseudomonas putida with PobA from other Pseudomonas spp. and other monooxygenases (2019), Acta Crystallogr. F Struct. Biol. Commun., 75, 507-514 .
[Lazar 2019b] Lazar, J.T.; Shuvalova, L.; Rosas-Lemus, M.; Kiryukhina, O.; Satchell, K.J.F.; Minasov, G. Structural comparison of p-hydroxybenzoate hydroxylase (PobA) from Pseudomonas putida with PobA from other Pseudomonas spp. and other monooxygenases (2019), Acta Crystallogr. Sect. F, 75, 507-514 .
[Westphal 2021] Westphal, A.H.; Tischler, D.; van Berkel, W.J.H. Natural diversity of FAD-dependent 4-hydroxybenzoate hydroxylases (2021), Arch. Biochem. Biophys., 702, 108820 .
[Moriwaki 2019] Moriwaki, Y.; Yato, M.; Terada, T.; Saito, S.; Nukui, N.; Iwasaki, T.; Nishi, T.; Kawaguchi, Y.; Okamoto, K.; Arakawa, T.; Yamada, C.; Fushinobu, S.; Shimizu, K. Understanding the molecular mechanism underlying the high catalytic activity of p-hydroxybenzoate hydroxylase mutants for producing gallic acid (2019), Biochemistry, 58, 4543-4558 .
[Sun 2021] Sun, D.; Liu, T.; Dong, Y.; Liu, Q.; Wu, X.; Wang, G. Coupling p-hydroxybenzoate hydroxylase with the photoresponsive nanozyme for universal dehydrogenase-based bioassays (2021), Sens. Actuators B Chem., 327, 128859 .